TXNIP (Homo sapiens): relations recorded in PhosphoSitePlus

TXNIP has its phosphorylation controlled by MAPK1 [PMID 18669648, 20068231, 23186163, 30410860, 31320475]; MAPK14 [PMID 18669648, 20068231, 23186163, 30410860]; PRKAA1 [PMID 23453806].